Ortholog: 26S proteasome regulatory subunit T2
KEGG ortholog K03062
Symbol: PSMC1, RPT2

[Pathways]
  Proteasome (map03050)
  Alzheimer disease (map05010)
  Parkinson disease (map05012)
  Amyotrophic lateral sclerosis (map05014)
  Huntington disease (map05016)
  Spinocerebellar ataxia (map05017)
  Prion disease (map05020)
  Pathways of neurodegeneration - multiple diseases (map05022)
  Human papillomavirus infection (map05165)
  Epstein-Barr virus infection (map05169)
  Viral carcinogenesis (map05203)

[Diseases]
  Neurodevelopmental disorder with defects of ubiquitin-proteasome system (H02715)

[Functional classification]
  KEGG Orthology (KO) > Brite Hierarchies > Protein families: genetic information processing > Proteasome
  Proteasome > Eukaryotic proteasome > Regulatory particles > PA700 (19S proteasome) > ATPase subunits

[Genes in model organisms]
  Homo sapiens (human): PSMC1
  Mus musculus (house mouse): Psmc1
  Drosophila melanogaster (fruit fly): Rpt2
  Caenorhabditis elegans (nematode): C10G11.8, rpt-2
  Saccharomyces cerevisiae (budding yeast): RPT2
  Arabidopsis thaliana (thale cress): RPT2b, RPT2a
  Rattus norvegicus (rat): Psmc1
  Danio rerio (zebrafish): psmc1a, psmc1b
  Schizosaccharomyces pombe (fission yeast): rpt2
  Oryza sativa japonica (Japanese rice): 4332553, TBP2

[Cross-references]
  COG: COG1222

[References]
  Bedford L et al. Depletion of 26S proteasomes in mouse brain neurons causes neurodegeneration and Lewy-like inclusions resembling human pale bodies. J Neurosci 28:8189-98 (2008) doi:10.1523/JNEUROSCI.2218-08.2008
  Ueda M et al. The HALTED ROOT gene encoding the 26S proteasome subunit RPT2a is essential for the maintenance of Arabidopsis meristems. Development 131:2101-11 (2004) doi:10.1242/dev.01096
